cab39 (ZFIN:ZDB-GENE-040625-158)
Organism: Danio rerio
Type: Gene Ontology causal activity model

Annotated activities:
- cab39 has protein kinase activator activity [sequence similarity: PMID 23989145]
Other statements:
- cab39 has no recorded location [no data found: GO_REF:0000015]